Reaction: 3(S),10(R)-OH-octadeca-6-trans-4,12-cis-trienoyl-CoA + H2O = H(+) + CoA + 3(S),10(R)-OH-octadeca-6-trans-4,12-cis-trienoate
Mass and charge balanced.
Compounds:
- 3(S),10(R)-OH-octadeca-6-trans-4,12-cis-trienoyl-CoA (MNXM162894; biggM:CE5967), C39H60N7O19P3S, charge -4, SMILES CCCCC/C=C\CC(O)CC/C=C/C=C\[C@@H](O)CC(=O)SCCNC(=O)CCNC(=O)C(O)C(C)(C)COP(=O)([O-])OP(=O)([O-])OCC1O[C@H](N2C=NC3=C2N=CN=C3N)C(O)C1OP(=O)([O-])[O-]
- H2O (WATER; mnx:WATER), H2O, charge 0, SMILES [H]O[H]
- H(+) (MNXM1; mnx:PROTON), H, charge 1, SMILES [H+]
- CoA (MNXM727276; chebi:57287), C21H32N7O16P3S, charge -4, SMILES CC(C)(COP(=O)([O-])OP(=O)([O-])OC[C@H]1O[C@@H](N2C=NC3=C2N=CN=C3N)[C@H](O)[C@@H]1OP(=O)([O-])[O-])[C@@H](O)C(=O)NCCC(=O)NCCS
- 3(S),10(R)-OH-octadeca-6-trans-4,12-cis-trienoate (MNXM730081; biggM:CE5968), C18H29O4, charge -1, SMILES CCCCC/C=C\CC(O)CC/C=C/C=C\[C@@H](O)CC(=O)[O-]

The same reaction in each source database:
- BiGG: Coenzyme A + H+ + 3(S),10(R)-OH-octadeca-6-trans-4,12-cis-trienoate = H2O H2O + 3(S),10(R)-OH-octadeca-6-trans-4,12-cis-trienoyl-CoA

Names: RE3444

Source identifiers: BiGG RE3444C, BiGG RE3444M, BiGG RE3444X
MetaNetX MNXR103908
